A compound

## Properties
  Type: Peptide
  Organism: Homo sapiens

## Pathways
  Complement and coagulation cascades (map04610)

## Networks
  Complement cascade (nt06513)
  Coagulation cascade (nt06514)

This compound is Plasmin.
KEGG compound C00471

## Cross-references
  CAS: 9001-90-5
  PubChem: 3754
